DTTP biosynthesis in Kosmotoga olearia (strain ATCC BAA-1733 / DSM 21960 / TBF 19.5.1)

Class: Pyrimidine metabolism

Member: Flavin-dependent thymidylate synthase, gene thyX (Kole_0028), UniProt C5CHB8, EC 2.1.1.148
  dUMP + (6R)-5,10-methylene-5,6,7,8-tetrahydrofolate + NADPH + H(+) = dTMP + (6S)-5,6,7,8-tetrahydrofolate + NADP(+) [RHEA:29043]
  Cofactors: FAD
  Evidence for the pathway: by sequence model
